Estradiol (part 8 of 36)
Homo sapiens, Comparative Toxicogenomics Database, MeSH D004958

- [Estradiol co-treated with TGFB1 protein] results in increased expression of CERKL mRNA (PMID 30165855)
- [Estradiol co-treated with TGFB1 protein] results in decreased expression of CERS4 mRNA (PMID 30165855)
- [Estradiol co-treated with TGFB1 protein] results in increased expression of CFAP20DC mRNA (PMID 30165855)
- [Estradiol co-treated with TGFB1 protein] results in decreased expression of CFAP300 mRNA (PMID 30165855)
- [Estradiol co-treated with TGFB1 protein] results in increased expression of CFAP45 mRNA (PMID 30165855)
- [Estradiol co-treated with TGFB1 protein] results in decreased expression of CFAP74 mRNA (PMID 30165855)
- [Estradiol co-treated with Tetrachlorodibenzodioxin] results in decreased expression of CFB mRNA (PMID 19619570)
- [Estradiol co-treated with TGFB1 protein] results in decreased expression of CFB mRNA (PMID 30165855)
- [Estradiol co-treated with TGFB1 protein] results in decreased expression of CFD mRNA (PMID 30165855)
- [Estradiol co-treated with TGFB1 protein] results in decreased expression of CFH mRNA (PMID 30165855)
- [Progesterone co-treated with Estradiol] results in decreased expression of CFTR mRNA (PMID 17404688)
- [CGA protein co-treated with FSHB protein] affects the abundance of Estradiol (PMID 22451503)
- CGA protein results in increased abundance of Estradiol (PMID 19501113, 20378682)
- Fulvestrant inhibits the reaction [Estradiol results in increased expression of CGA protein] (PMID 19580841)
- mono-(2-ethylhexyl)phthalate inhibits the reaction [CGA protein results in increased abundance of Estradiol] (PMID 19501113)
- [Estradiol co-treated with TGFB1 protein] results in increased expression of CGB2 mRNA (PMID 30165855)
- CGB3 protein affects the abundance of Estradiol (PMID 18191855)
- CGB3 protein results in increased abundance of Estradiol (PMID 19368227, 22461451)
- CGB3 protein results in increased chemical synthesis of Estradiol (PMID 22429990)
- Estradiol inhibits the reaction [[CGB3 protein results in increased activity of LHCGR protein] which results in increased abundance of Cyclic AMP] (PMID 19766106)
- [FSHB protein co-treated with LHB protein co-treated with CGB3 protein] results in increased abundance of Estradiol (PMID 8263139)
- mecoprop promotes the reaction [CGB3 protein results in increased abundance of Estradiol] (PMID 19368227)
- Pentachlorophenol inhibits the reaction [CGB3 protein results in increased abundance of Estradiol] (PMID 19368227)
- [Estradiol co-treated with TGFB1 protein] results in increased expression of CGB5 mRNA (PMID 30165855)
- [Estradiol co-treated with TGFB1 protein] results in increased expression of CGB7 mRNA (PMID 30165855)
- [Estradiol co-treated with TGFB1 protein] results in increased expression of CGB8 mRNA (PMID 30165855)
- EGF protein promotes the reaction [Estradiol results in decreased expression of CGN mRNA] (PMID 24758408)
- [Estradiol binds to ESR2 protein] which results in increased expression of CGN mRNA (PMID 20404318)
- [Estradiol co-treated with TGFB1 protein] results in decreased expression of CGN mRNA (PMID 30165855)
- [Estradiol co-treated with TGFB1 protein] results in decreased expression of CGNL1 mRNA (PMID 30165855)
- [Estradiol co-treated with TGFB1 protein] results in decreased expression of CHADL mRNA (PMID 30165855)
- Estradiol inhibits the reaction [ESR1 protein binds to CHD9 protein] (PMID 29389661)
- [Progesterone co-treated with Estradiol] results in decreased expression of CHGA mRNA (PMID 17404688)
- [Estradiol co-treated with TGFB1 protein] results in increased expression of CHGB mRNA (PMID 30165855)
- [Estradiol co-treated with Progesterone] results in decreased expression of CHI3L1 mRNA (PMID 20660070)
- [Estradiol co-treated with TGFB1 protein] results in decreased expression of CHI3L1 mRNA (PMID 30165855)
- [Estradiol co-treated with TGFB1 protein] results in increased expression of CHML mRNA (PMID 30165855)
- [Estradiol co-treated with Progesterone] results in decreased expression of CHN1 mRNA (PMID 20660070)
- [Estradiol co-treated with Progesterone] results in decreased expression of CHN2 mRNA (PMID 20660070)
- [Estradiol co-treated with TGFB1 protein] results in increased expression of CHPF2 mRNA (PMID 30165855)
- [Estradiol binds to ESR2 protein] which results in increased expression of CHPT1 mRNA (PMID 20404318)
- Estradiol inhibits the reaction [Acetylcholine affects the activity of [CHRNA3 protein binds to CHRNB4 protein]] (PMID 11711029)
- Estradiol promotes the reaction [Tamoxifen inhibits the reaction [Acetylcholine affects the activity of [CHRNA3 protein binds to CHRNB4 protein]]] (PMID 11711029)
- [Estradiol co-treated with Acetylcholine] results in increased activity of [CHRNA4 protein binds to CHRNB2 protein] (PMID 11517245)
- [Estradiol co-treated with TGFB1 protein] results in increased expression of CHRNB4 mRNA (PMID 30165855)
- [Estradiol co-treated with TGFB1 protein] results in increased expression of CHST1 mRNA (PMID 30165855)
- [Estradiol co-treated with TGFB1 protein] results in increased expression of CHST10 mRNA (PMID 30165855)
- [Estradiol co-treated with TGFB1 protein] results in increased expression of CHST11 mRNA (PMID 30165855)
- [Estradiol co-treated with Progesterone] results in decreased expression of CHST15 mRNA (PMID 20660070)
- [Estradiol co-treated with TGFB1 protein] results in increased expression of CHST15 mRNA (PMID 30165855)
- [Estradiol co-treated with TGFB1 protein] results in increased expression of CHST2 mRNA (PMID 30165855)
- [Estradiol co-treated with TGFB1 protein] results in decreased expression of CHST4 mRNA (PMID 30165855)
- [Parathion co-treated with Estradiol] results in increased expression of CHST5 mRNA (PMID 17982697)
- [Parathion co-treated with Estradiol] results in increased expression of CHST6 mRNA (PMID 17982697)
- [Parathion co-treated with Estradiol] results in increased expression of CHST7 mRNA (PMID 17982697)
- [Progesterone co-treated with Estradiol] results in increased expression of CHST7 mRNA (PMID 17404688)
- Estradiol promotes the reaction [ESR2 protein affects the expression of CHST8 mRNA] (PMID 20404318)
- [Estradiol co-treated with Progesterone] results in increased expression of CHSY3 mRNA (PMID 20660070)
- Estradiol inhibits the reaction [Tetradecanoylphorbol Acetate results in increased phosphorylation of CHUK protein] (PMID 26220752)
- [Estradiol co-treated with Progesterone] results in increased expression of CILP mRNA (PMID 20660070)
- [Estradiol co-treated with TGFB1 protein] results in decreased expression of CIMAP1B mRNA (PMID 30165855)
- [Estradiol co-treated with Progesterone] results in increased expression of CITED2 mRNA (PMID 20660070)
- [Estradiol co-treated with Tetrachlorodibenzodioxin] results in increased expression of CITED2 mRNA (PMID 19619570)
- [Estradiol co-treated with TGFB1 protein] results in decreased expression of CITED2 mRNA (PMID 30165855)
- Estradiol inhibits the reaction [Fulvestrant results in increased expression of CITED2 mRNA] (PMID 31646340)
- [Progesterone co-treated with Estradiol] results in increased expression of CITED2 mRNA (PMID 17404688)
- [Estradiol co-treated with TGFB1 protein] results in increased expression of CKAP4 mRNA (PMID 30165855)
- [Estradiol co-treated with Progesterone] results in increased expression of CKB mRNA (PMID 20660070)
- [Estradiol co-treated with TGFB1 protein] results in decreased expression of CKB mRNA (PMID 30165855)
- Fulvestrant inhibits the reaction [Estradiol results in decreased expression of CKB mRNA] (PMID 31646340)
- Glucose inhibits the reaction [Estradiol results in increased activity of CKB protein] (PMID 16621514)
- [Progesterone co-treated with Estradiol] results in increased expression of CKB mRNA (PMID 17404688)
- [Estradiol co-treated with TGFB1 protein] results in decreased expression of CKMT1B mRNA (PMID 30165855)
- 3,3'-diindolylmethane promotes the reaction [Estradiol results in decreased expression of CKS1B mRNA] (PMID 11179685)
- [Progesterone co-treated with Estradiol] results in decreased expression of CKS1B protein (PMID 23029392)
- Tetrachlorodibenzodioxin promotes the reaction [Estradiol results in decreased expression of CKS1B mRNA] (PMID 11179685)
- [Estradiol binds to ESR2 protein] which results in increased expression of CLASP2 mRNA (PMID 20404318)
- [Estradiol co-treated with TGFB1 protein] results in decreased expression of CLCA2 mRNA (PMID 30165855)
- [Progesterone co-treated with Estradiol] results in decreased expression of CLCA4 mRNA (PMID 17404688)
- [Estradiol binds to ESR2 protein] which results in decreased expression of CLCF1 mRNA (PMID 20404318)
- [Estradiol co-treated with TGFB1 protein] results in increased expression of CLCF1 mRNA (PMID 30165855)
- [Progesterone co-treated with Estradiol] results in increased expression of CLCN4 mRNA (PMID 17404688)
- [Estradiol binds to ESR2 protein] which results in increased expression of CLCNKA mRNA (PMID 20404318)
- EGF protein inhibits the reaction [Estradiol results in decreased expression of CLDN1 mRNA] (PMID 24758408)
- [Estradiol co-treated with EGF protein] results in increased expression of CLDN1 mRNA (PMID 24758408)
- [Estradiol co-treated with Progesterone] results in increased expression of CLDN1 mRNA (PMID 20660070)
- [Estradiol co-treated with TGFB1 protein] results in decreased expression of CLDN1 mRNA (PMID 30165855)
- [Estradiol co-treated with TGFB1 protein] results in decreased expression of CLDN16 mRNA (PMID 30165855)
- [Estradiol co-treated with TGFB1 protein] results in decreased expression of CLDN19 mRNA (PMID 30165855)
- [Estradiol co-treated with TGFB1 protein] results in decreased expression of CLDN3 mRNA (PMID 30165855)
- [Estradiol co-treated with TGFB1 protein] results in decreased expression of CLDN4 mRNA (PMID 30165855)
- [Estradiol co-treated with Progesterone] results in increased expression of CLDN5 mRNA (PMID 20660070)
- [Estradiol co-treated with TGFB1 protein] results in decreased expression of CLDN7 mRNA (PMID 30165855)
- [Estradiol co-treated with Progesterone] results in increased expression of CLDN8 mRNA (PMID 20660070)
- [Estradiol co-treated with TGFB1 protein] results in increased expression of CLEC18A mRNA (PMID 30165855)
- [Estradiol co-treated with Progesterone] results in decreased expression of CLEC2B mRNA (PMID 20660070)
- [Progesterone co-treated with Estradiol] results in increased expression of CLEC3B mRNA (PMID 20226447)
- [Estradiol co-treated with Norethindrone Acetate] results in increased expression of CLEC4E mRNA (PMID 22217510)
- Estradiol promotes the reaction [ESR2 protein affects the expression of CLEC4M mRNA] (PMID 20404318)
- [Estradiol co-treated with Tetrachlorodibenzodioxin] results in decreased expression of CLGN mRNA (PMID 19619570)
- [Progesterone co-treated with Estradiol] results in decreased expression of CLIC2 mRNA (PMID 17404688)
- EGF protein inhibits the reaction [Estradiol results in increased expression of CLIC3 mRNA] (PMID 24758408)
- [Progesterone co-treated with Estradiol] results in decreased expression of CLIC3 mRNA (PMID 17404688)
- [Estradiol co-treated with TGFB1 protein] results in decreased expression of CLIP4 mRNA (PMID 30165855)
- EGF protein promotes the reaction [Estradiol results in decreased expression of CLMN mRNA] (PMID 24758408)
- [Estradiol co-treated with Tetrachlorodibenzodioxin] results in increased expression of CLMN mRNA (PMID 19619570)
- [Estradiol co-treated with TGFB1 protein] results in decreased expression of CLMN mRNA (PMID 30165855)
- [Estradiol co-treated with TGFB1 protein] results in increased expression of CLTCL1 mRNA (PMID 30165855)
- [Estradiol co-treated with TGFB1 protein] results in decreased expression of CLTRN mRNA (PMID 30165855)
- [Estradiol co-treated with Tetrachlorodibenzodioxin] results in decreased expression of CLU mRNA (PMID 19619570)
- [Estradiol co-treated with TGFB1 protein] results in decreased expression of CLU mRNA (PMID 30165855)
- [Estradiol co-treated with TGFB1 protein] results in decreased expression of CLYBL mRNA (PMID 30165855)
- [Estradiol co-treated with Progesterone] results in increased expression of CMBL mRNA (PMID 20660070)
- [Estradiol co-treated with TGFB1 protein] results in decreased expression of CMBL mRNA (PMID 30165855)
- [Estradiol binds to ESR2 protein] which results in increased expression of CMKLR1 mRNA (PMID 20404318)
- [Estradiol co-treated with Progesterone] results in decreased expression of CMPK2 mRNA (PMID 20660070)
- [Estradiol co-treated with Progesterone] results in decreased expression of CMTM3 mRNA (PMID 20660070)
- [Estradiol co-treated with TGFB1 protein] results in increased expression of CMTM3 mRNA (PMID 30165855)
- [Estradiol co-treated with TGFB1 protein] results in decreased expression of CMTM8 mRNA (PMID 30165855)
- [Estradiol co-treated with TGFB1 protein] results in decreased expression of CMYA5 mRNA (PMID 30165855)
- [Estradiol co-treated with Bucladesine co-treated with Medroxyprogesterone Acetate] results in increased expression of CNGB1 mRNA (PMID 20823114)
- [Estradiol co-treated with Progesterone] results in decreased expression of CNIH3 mRNA (PMID 20660070)
- [Progesterone co-treated with Estradiol] results in decreased expression of CNIH3 mRNA (PMID 17404688)
- EGF protein promotes the reaction [Estradiol results in increased expression of CNKSR3 mRNA] (PMID 24758408)
- [Estradiol co-treated with TGFB1 protein] results in decreased expression of CNKSR3 mRNA (PMID 30165855)
- Estradiol inhibits the reaction [ESR1 protein binds to CNOT1 protein] (PMID 29389661)
- [Estradiol co-treated with Progesterone] results in decreased expression of CNOT7 mRNA (PMID 21453500)
- [Estradiol co-treated with TGFB1 protein] results in increased expression of CNPY2 mRNA (PMID 30165855)
- [Estradiol co-treated with TGFB1 protein] results in increased expression of CNPY4 mRNA (PMID 30165855)
- [Estradiol co-treated with TGFB1 protein] results in decreased expression of CNR1 mRNA (PMID 30165855)
- [Medroxyprogesterone Acetate co-treated with Estradiol co-treated with Colforsin] results in increased expression of CNR1 mRNA (PMID 31154070)
- [Progesterone co-treated with Estradiol] results in increased expression of CNR1 mRNA (PMID 17404688)
- [Medroxyprogesterone Acetate co-treated with Estradiol co-treated with Colforsin] results in increased expression of CNR2 mRNA (PMID 31154070)
- [Estradiol co-treated with TGFB1 protein] results in decreased expression of CNTFR mRNA (PMID 30165855)
- [Estradiol co-treated with Progesterone] results in decreased expression of CNTN1 mRNA (PMID 20660070)
- [Estradiol co-treated with Progesterone] results in decreased expression of CNTNAP3 mRNA (PMID 20660070)
- [Estradiol co-treated with TGFB1 protein] results in decreased expression of COBL mRNA (PMID 30165855)
- Estradiol promotes the reaction [COG3 protein binds to ESR1 protein] (PMID 27156127)
- [Progesterone co-treated with Estradiol] results in decreased expression of COL11A1 mRNA (PMID 20226447)
- EGF protein inhibits the reaction [Estradiol results in increased expression of COL12A1 mRNA] (PMID 24758408)
- [Progesterone co-treated with Estradiol] results in increased expression of COL12A1 mRNA (PMID 20226447)
- [Estradiol co-treated with Progesterone] results in decreased expression of COL13A1 mRNA (PMID 20660070)
- [Estradiol co-treated with TGFB1 protein] results in increased expression of COL13A1 mRNA (PMID 30165855)
- [Progesterone co-treated with Estradiol] results in decreased expression of COL14A1 mRNA (PMID 20226447)
- Estradiol promotes the reaction [ESR2 protein affects the expression of COL15A1 mRNA] (PMID 20404318)
- [Progesterone co-treated with Estradiol] results in increased expression of COL15A1 mRNA (PMID 20226447)
- [Estradiol co-treated with TGFB1 protein] results in increased expression of COL16A1 mRNA (PMID 30165855)
- [Progesterone co-treated with Estradiol] results in decreased expression of COL16A1 mRNA (PMID 20226447)
- [Estradiol co-treated with TGFB1 protein] results in increased expression of COL17A1 mRNA (PMID 30165855)
- Estradiol promotes the reaction [ESR2 protein affects the expression of COL18A1 mRNA] (PMID 20404318)
- [Estradiol co-treated with TGFB1 protein] results in increased expression of COL1A1 mRNA (PMID 30165855)
- IGF1R mutant form inhibits the reaction [Estradiol results in increased expression of COL1A1 mRNA] (PMID 23094148)
- [Estradiol co-treated with Progesterone] results in increased expression of COL1A2 mRNA (PMID 20660070)
- [Estradiol co-treated with TGFB1 protein] results in increased expression of COL1A2 mRNA (PMID 30165855)
- [Estradiol co-treated with TGFB1 protein] results in decreased expression of COL21A1 mRNA (PMID 30165855)
- [Estradiol co-treated with TGFB1 protein] results in increased expression of COL22A1 mRNA (PMID 30165855)
- [Estradiol co-treated with TGFB1 protein] results in increased expression of COL27A1 mRNA (PMID 30165855)
- [Estradiol co-treated with TGFB1 protein] results in increased expression of COL4A1 mRNA (PMID 30165855)
- [Estradiol co-treated with TGFB1 protein] results in increased expression of COL4A2 mRNA (PMID 30165855)
- [Estradiol co-treated with TGFB1 protein] results in increased expression of COL5A1 mRNA (PMID 30165855)
- [Estradiol co-treated with Tetrachlorodibenzodioxin] results in decreased expression of COL5A2 mRNA (PMID 19619570)
- [Estradiol co-treated with TGFB1 protein] results in increased expression of COL5A2 mRNA (PMID 30165855)
- [Estradiol co-treated with TGFB1 protein] results in increased expression of COL6A1 mRNA (PMID 30165855)
- [Estradiol co-treated with Bucladesine co-treated with Medroxyprogesterone Acetate] results in decreased expression of COL6A2 mRNA (PMID 20823114)
- [Estradiol co-treated with TGFB1 protein] results in increased expression of COL6A2 mRNA (PMID 30165855)
- [Estradiol co-treated with Bucladesine co-treated with Medroxyprogesterone Acetate] results in decreased expression of COL6A3 mRNA (PMID 20823114)
- [Estradiol co-treated with TGFB1 protein] results in increased expression of COL6A3 mRNA (PMID 30165855)
- [Estradiol co-treated with TGFB1 protein] results in increased expression of COL7A1 mRNA (PMID 30165855)
- [Estradiol co-treated with TGFB1 protein] results in increased expression of COL8A1 mRNA (PMID 30165855)
- [Estradiol co-treated with TGFB1 protein] results in increased expression of COL9A2 mRNA (PMID 30165855)
- [Estradiol co-treated with Norethindrone Acetate] results in increased expression of COL9A3 mRNA (PMID 22217510)
- [Estradiol co-treated with TGFB1 protein] results in decreased expression of COL9A3 mRNA (PMID 30165855)
- [Estradiol co-treated with Tetrachlorodibenzodioxin] results in increased expression of COLEC12 mRNA (PMID 19619570)
- COMT protein polymorphism results in decreased abundance of Estradiol analog (PMID 15288375)
- COMT protein results in increased methylation of Estradiol metabolite (PMID 22285433)
- Decitabine inhibits the reaction [Estradiol results in decreased expression of COMT mRNA] (PMID 30684530)
- Decitabine inhibits the reaction [Estradiol results in increased methylation of COMT promoter] (PMID 30684530)
- [Estradiol co-treated with [sodium arsenite results in increased abundance of Arsenic]] results in decreased expression of COMT protein (PMID 35747940)
- Estradiol inhibits the reaction [COMT protein results in increased methylation of 4-hydroxyestradiol] (PMID 18192686)
- Estradiol inhibits the reaction [EP300 protein binds to COMT promoter] (PMID 30684530)
- Estradiol promotes the reaction [DNMT3B protein binds to COMT promoter] (PMID 30684530)
- Estradiol promotes the reaction [HDAC1 protein binds to COMT promoter] (PMID 30684530)
- Estradiol promotes the reaction [MBD2 protein binds to COMT promoter] (PMID 30684530)
- [Estradiol results in increased methylation of COMT promoter] which results in decreased expression of COMT mRNA (PMID 30684530, 30684530)
- Fulvestrant inhibits the reaction [Estradiol results in decreased expression of COMT mRNA] (PMID 18192686, 18497090)
- sulforaphane inhibits the reaction [Estradiol promotes the reaction [DNMT3B protein binds to COMT promoter]] (PMID 30684530)
- sulforaphane inhibits the reaction [Estradiol promotes the reaction [HDAC1 protein binds to COMT promoter]] (PMID 30684530)
- sulforaphane inhibits the reaction [Estradiol promotes the reaction [MBD2 protein binds to COMT promoter]] (PMID 30684530)
- sulforaphane inhibits the reaction [Estradiol results in decreased expression of COMT mRNA] (PMID 30684530)
- sulforaphane inhibits the reaction [Estradiol results in increased methylation of COMT promoter] (PMID 30684530)
- trichostatin A inhibits the reaction [Estradiol results in decreased expression of COMT mRNA] (PMID 30684530)
- [Estradiol co-treated with TGFB1 protein] results in increased expression of CORO2B mRNA (PMID 30165855)
- [Estradiol co-treated with TGFB1 protein] results in increased expression of CORO6 mRNA (PMID 30165855)
- 3,3'-diindolylmethane inhibits the reaction [Estradiol results in decreased expression of COX2 mRNA] (PMID 11179685)
- Tetrachlorodibenzodioxin promotes the reaction [Estradiol results in decreased expression of COX2 mRNA] (PMID 11179685)
- [Estradiol co-treated with Bucladesine co-treated with Medroxyprogesterone Acetate] results in increased expression of COX6A2 mRNA (PMID 20823114)
- [Estradiol co-treated with TGFB1 protein] results in decreased expression of COXFA4L2 mRNA (PMID 30165855)
- [Estradiol co-treated with Tetrachlorodibenzodioxin] results in decreased expression of CP mRNA (PMID 19619570)
- [Estradiol co-treated with TGFB1 protein] results in decreased expression of CPA4 mRNA (PMID 30165855)
- [Estradiol co-treated with Tetrachlorodibenzodioxin] results in decreased expression of CPE mRNA (PMID 19619570)
- [Estradiol co-treated with Progesterone] results in increased expression of CPEB2 mRNA (PMID 20660070)
- [Estradiol co-treated with TGFB1 protein] results in decreased expression of CPLANE2 mRNA (PMID 30165855)
- [Estradiol co-treated with Bucladesine co-treated with Medroxyprogesterone Acetate] results in increased expression of CPLX1 mRNA (PMID 20823114)
- [Estradiol co-treated with Progesterone] results in decreased expression of CPM mRNA (PMID 20660070)
- [Estradiol binds to ESR2 protein] which results in increased expression of CPN2 mRNA (PMID 20404318)
- [Estradiol co-treated with TGFB1 protein] results in decreased expression of CPT2 mRNA (PMID 30165855)
- [Estradiol co-treated with TGFB1 protein] results in decreased expression of CPVL mRNA (PMID 30165855)
- EGF protein inhibits the reaction [Estradiol results in increased expression of CPXM2 mRNA] (PMID 24758408)
- [Progesterone co-treated with Estradiol] results in decreased expression of CPZ mRNA (PMID 17404688)
- [Estradiol co-treated with Norethindrone Acetate] results in increased expression of CR1 mRNA (PMID 22217510)
- [Estradiol co-treated with Tetrachlorodibenzodioxin] results in decreased expression of CRABP1 mRNA (PMID 19619570)
- [Estradiol co-treated with TGFB1 protein] results in decreased expression of CRABP2 mRNA (PMID 30165855)
- [Progesterone co-treated with Estradiol] results in decreased expression of CRABP2 mRNA (PMID 17404688)
- [Estradiol co-treated with TGFB1 protein] results in decreased expression of CRACDL mRNA (PMID 30165855)
- [Estradiol co-treated with TGFB1 protein] results in decreased expression of CRB3 mRNA (PMID 30165855)
- [Estradiol co-treated with TGFB1 protein] results in increased expression of CREB3L1 mRNA (PMID 30165855)
- [Estradiol co-treated with TGFB1 protein] results in increased expression of CREB5 mRNA (PMID 30165855)
- CREBBP mutant form inhibits the reaction [Estradiol inhibits the reaction [TNF protein results in increased expression of IL6 mRNA]] (PMID 24771768)
- Estradiol promotes the reaction [CREBBP protein binds to ESR1 promoter] (PMID 19620290)
- Estradiol promotes the reaction [CREBBP protein binds to EZH2 promoter] (PMID 25088689)
- Estradiol promotes the reaction [CREBBP protein binds to HOXB9 promoter] (PMID 27182052)
- Estradiol promotes the reaction [CREBBP protein binds to HOXC6 promoter] (PMID 25725483)
- Estradiol promotes the reaction [CREBBP protein binds to IGF1 promoter] (PMID 17872375)
- Estradiol promotes the reaction [CREBBP protein binds to PTGS2 promoter] (PMID 17872375)
- Estradiol promotes the reaction [CREBBP protein binds to TTF1 promoter] (PMID 19698761)
- Estradiol promotes the reaction [ESR1 protein binds to CREBBP protein] (PMID 29389661, 32088792)
- Estradiol promotes the reaction [TNF protein promotes the reaction [CREBBP protein binds to IL6 promoter]] (PMID 24771768)
- KMT2D mutant form inhibits the reaction [Estradiol promotes the reaction [CREBBP protein binds to EZH2 promoter]] (PMID 25088689)
- [Estradiol co-treated with Progesterone] results in increased expression of CREG1 mRNA (PMID 20660070)
- [Estradiol co-treated with TGFB1 protein] results in decreased expression of CREG1 mRNA (PMID 30165855)
- [Estradiol co-treated with TGFB1 protein] results in increased expression of CRELD1 mRNA (PMID 30165855)
- [Estradiol co-treated with Bucladesine co-treated with Medroxyprogesterone Acetate] results in decreased expression of CREM mRNA (PMID 20823114)
- [Estradiol co-treated with EGF protein] results in increased expression of CREM mRNA (PMID 24758408)
- EGF protein inhibits the reaction [Estradiol results in decreased expression of CRIM1 mRNA] (PMID 24758408)
- [Estradiol co-treated with TGFB1 protein] results in increased expression of CRIP1 mRNA (PMID 30165855)
- [Estradiol co-treated with Tetrachlorodibenzodioxin] results in increased expression of CRISP3 mRNA (PMID 19619570)
- [Estradiol co-treated with TGFB1 protein] results in decreased expression of CRISPLD2 mRNA (PMID 30165855)
- Estradiol promotes the reaction [ESR2 protein affects the expression of CRISPLD2 mRNA] (PMID 20404318)
- [Progesterone co-treated with Estradiol] results in increased expression of CRISPLD2 mRNA (PMID 17404688)
- [Estradiol binds to ESR2 protein] which results in increased expression of CRKL mRNA (PMID 20404318)
- [Estradiol co-treated with TGFB1 protein] results in increased expression of CRLF1 mRNA (PMID 30165855)
- [Progesterone co-treated with Estradiol] results in increased expression of CRLF1 mRNA (PMID 17404688)
- [Estradiol co-treated with Tetrachlorodibenzodioxin] results in decreased expression of CROT mRNA (PMID 19619570)
- [Estradiol co-treated with dienogest] results in increased expression of CRP protein (PMID 15970291)
- [Estradiol co-treated with Progesterone] results in decreased expression of CRTAM mRNA (PMID 20660070)
- [Progesterone co-treated with Estradiol] results in increased expression of CRYAB mRNA (PMID 17404688)
- [Estradiol co-treated with TGFB1 protein] results in decreased expression of CRYBG2 mRNA (PMID 30165855)
- [Estradiol co-treated with TGFB1 protein] results in increased expression of CSF1R mRNA (PMID 30165855)
- [Estradiol co-treated with TGFB1 protein] results in increased expression of CSF2 mRNA (PMID 30165855)
- [Progesterone co-treated with Estradiol] results in increased expression of CSF2RA mRNA (PMID 17404688)
- [Estradiol co-treated with TGFB1 protein] results in increased expression of CSF3 mRNA (PMID 30165855)
- [Progesterone co-treated with Estradiol] results in increased expression of CSF3 mRNA (PMID 17404688)
- EGF protein inhibits the reaction [Estradiol results in decreased expression of CSGALNACT1 mRNA] (PMID 24758408)
- [Estradiol co-treated with TGFB1 protein] results in decreased expression of CSKMT mRNA (PMID 30165855)
- [Estradiol co-treated with Progesterone] results in increased expression of CSMD2 mRNA (PMID 21453500)
- [Estradiol co-treated with TGFB1 protein] results in increased expression of CSRNP1 mRNA (PMID 30165855)
- Estradiol promotes the reaction [ESR2 protein affects the expression of CST1 mRNA] (PMID 20404318)
- [Estradiol co-treated with Progesterone] results in decreased expression of CST4 mRNA (PMID 20660070)
- [Estradiol binds to ESR2 protein] promotes the reaction [NCOA2 protein binds to CST5 promoter] (PMID 20404318)
- Estradiol promotes the reaction [ESR2 protein affects the expression of CST5 mRNA] (PMID 20404318)
- [Estradiol co-treated with TGFB1 protein] results in increased expression of CST6 mRNA (PMID 30165855)
- [Estradiol co-treated with Tetrachlorodibenzodioxin] results in increased expression of CSTA mRNA (PMID 19619570)
- [Estradiol co-treated with TGFB1 protein] results in decreased expression of CSTA mRNA (PMID 30165855)
- [Progesterone co-treated with Estradiol] results in decreased expression of CTBP1 mRNA (PMID 17404688)
- [Estradiol co-treated with TGFB1 protein] results in decreased expression of CTH mRNA (PMID 30165855)
- [Estradiol co-treated with TGFB1 protein] results in increased expression of CTHRC1 mRNA (PMID 30165855)
- [Estradiol co-treated with TGFB1 protein] results in increased expression of CTIF mRNA (PMID 30165855)
- [Estradiol co-treated with Progesterone] results in increased expression of CTNNA2 mRNA (PMID 20660070)
- [Arsenic co-treated with Estradiol] results in decreased expression of CTNNB1 mRNA (PMID 33047385)
- Estradiol promotes the reaction [CTNNB1 protein binds to ESR1 protein] (PMID 27156127)
- Estradiol promotes the reaction [ESR1 protein binds to CTNNB1 promoter] (PMID 26990689)
- Estradiol results in increased expression of and affects the localization of CTNNB1 protein (PMID 16053526)
